ATP5PO (ATP synthase, H+ transporting, mitochondrial F1 complex, O subunit)
Signalling relations curated in SPIKE. Organism: Homo sapiens.

Member of: ATPase complex (complex)
Interacts with: EIF6 (Y2H) [PMID 17145710, 17353931]; TRAF6 (Y2H) [PMID 17145710, 17353931]; MPG (Y2H) [PMID 17145710, 17353931]; EIF1B (Y2H) [PMID 17145710]; EPB41 (Y2H) [PMID 17145710, 17353931]; IKBKE (Y2H) [PMID 17145710, 17353931]; PRKAB1 (Y2H) [PMID 17145710, 17353931]; VHL (Y2H) [PMID 17145710]; IKBKG (Y2H) [PMID 14743216, 17145710]